Increased, Plasma tyrosine leads to Increase, Cytotoxicity (corneal cells)
Key event relationship 776, AOP-Wiki
Upstream event: Increased, Plasma tyrosine
Downstream event: Increase, Cytotoxicity (corneal cells)

Part of:
- HPPD inhibition leading to corneal papillomas and carcinomas (in rat) (AOP 114)